Pathway figure: Proposed signal transduction pathways by which quercetin induces apoptosis in AML cells
Paper: Quercetin Induces Apoptosis via Downregulation of Vascular Endothelial Growth Factor/Akt Signaling Pathway in Acute Myeloid Leukemia Cells. Huan Shi, et al. Front Pharmacol. 2020;11:534171. PMC7758733, F7
Candidate Homo sapiens genes, from OCR of the figure and alias matching: IGF1, BCL2, BAX, MTOR
